Reaction: H+ + NADPH + 5-(3'-Carboxy-3'-oxopropenyl)-4,6-dihydroxypicolinate <-> NADP+ + 5-(3'-Carboxy-3'-oxopropyl)-4,6-dihydroxypicolinate (SABIO-RK)